5-phospho-alpha-D-ribose 1-diphosphate biosynthesis in Staphylococcus aureus (strain COL)

Class: Metabolic intermediate biosynthesis

Sub-pathway: 5-phospho-alpha-D-ribose 1-diphosphate from D-ribose 5-phosphate (route I)
Step 1 of 1: Ribose-phosphate pyrophosphokinase, gene prs (SACOL0544), UniProt Q5HIH5, EC 2.7.6.1
  D-ribose 5-phosphate + ATP = 5-phospho-alpha-D-ribose 1-diphosphate + AMP + H(+) [RHEA:15609]
  Cofactors: Mg(2+)
  Location: Cytoplasm
  Function: Involved in the biosynthesis of the central metabolite phospho-alpha-D-ribosyl-1-pyrophosphate (PRPP) via the transfer of pyrophosphoryl group from ATP to 1-hydroxyl of ribose-5-phosphate (Rib-5-P).
  Evidence for the pathway: by sequence model
